Curated model of A. baumannii ATCC 19606 (BioModels MODEL2406250005): Reactions with no subsystem (part 2 of 9)
Organism: Acinetobacter baumannii ATCC 19606 = CIP 70.34 = JCM 6841
1203 reactions and 804 genes.

- NAD + 5-Methyltetrahydrofolate <=> NADH + H+ + 5-10-Methylenetetrahydrofolate in the cytosol_0. 5-methyltetrahydrofolate:NAD+ oxidoreductase (EC 1.5.1.20), encoded by HMPREF0010_00554 or HMPREF0010_02343.
- 5-10-Methylenetetrahydrofolate + dUMP => dTMP + Dihydrofolate in the cytosol_0. 5,10-Methylenetetrahydrofolate:dUMP C-methyltransferase (EC 2.1.1.45), encoded by HMPREF0010_0275900.
- ATP + dTMP <=> ADP + dTDP in the cytosol_0. ATP:dTMP phosphotransferase (EC 2.7.4.12, 2.7.4.13, 2.7.4.9), encoded by HMPREF0010_02175 or HMPREF0010_03007.
- NAD + TTP <=> NADP + dTDP in the cytosol_0. NAD kinase (dTTP) (EC 2.7.1.23), encoded by HMPREF0010_00048.
- ATP + dTDP <=> ADP + TTP in the cytosol_0. ATP:nucleoside-diphosphate phosphatransferase (EC 2.7.4.6), encoded by HMPREF0010_01731.
- Glucose-1-phosphate + TTP => PPi + dTDPglucose in the cytosol_0. glucose-1-phosphate thymidylyltransferase (EC 2.7.7.24), encoded by HMPREF0010_00809.
- dTDPglucose => H2O + dTDP-4-oxo-6-deoxy-D-glucose in the cytosol_0. dTDP-glucose 4,6-dehydratase (EC 4.2.1.46), no gene assigned.
- dTDP-4-oxo-6-deoxy-D-glucose => dTDP-4-oxo-L-rhamnose in the cytosol_0. dTDP-4-dehydrorhamnose 3,5-epimerase (EC 5.1.3.13), no gene assigned.
- NADPH + H+ + dTDP-4-oxo-L-rhamnose => NADP + dTDP-rhamnose in the cytosol_0. dTDP-4-dehydrorhamnose reductase (EC 1.1.1.133), no gene assigned.
- 2.117 beta-D-Glucose + 2.794 dTDP-rhamnose => EXOPOLYS + 2.794 dTDP + 0.265 UDP-N-acetylmuramoyl-L-alanyl-D-gamma-glutamyl-meso-2-6-diaminopimelate in the cytosol_0. Exopolysaccharide biosynthesis, no gene assigned.
- 0.656 UDP + 0.365 UDP-N-acetylglucosamine + 0.821 beta-D-Glucose + 0.182 KDO + 0.018 dTDP-rhamnose + 0.255 UDP-N-acetylglucosamine enolpyruvate + 0.037 Dodecanoyl-ACP + 0.014 hexadecanoyl-acp + 0.008 Octadecenoyl-ACP + 0.009 Stearoyl-[acyl-carrier protein] + 0.079 2-hydroxydodecanoyl-[acyl-carrier protein] + 0.071 S-2-hydroxymyristoyl-[acyl-carrier protein] => 0.018 dTDP + 1.276 UDP-N-acetylmuramoyl-L-alanyl-D-gamma-glutamyl-meso-2-6-diaminopimelate + 0.068 ACP + LPS in the cytosol_0. Lipopolysaccharide biosynthesis, no gene assigned.
- CoA + 13-methyl-tetra-decanoyl-ACP <=> fa3coa + ACP in the cytosol_0. 13-methyl-tetra-decanoyl-ACP:[acyl-carrier-protein] transferase (EC 2.3.1.0), encoded by HMPREF0010_00949 or HMPREF0010_01319.
- fa3coa + 1-isopentadecanoyl-sn-glycerol 3-phosphate => CoA + 1,2-diisopentadecanoyl-sn-glycerol 3-phosphate in the cytosol_0. isopentadecanoyl-1-acylglycerol-3-phosphate O-acyltransferase (EC 2.3.1.51), encoded by HMPREF0010_03707.
- ATP + 1,2-Diisopentadecanoyl-sn-glycerol <=> ADP + 1,2-diisopentadecanoyl-sn-glycerol 3-phosphate in the cytosol_0. isopentadecanoyl-Diacylglycerol kinase (EC 2.7.1.107), encoded by HMPREF0010_03762.
- CTP + 1,2-diisopentadecanoyl-sn-glycerol 3-phosphate <=> PPi + CDP-1,2-diisopentadecanoylglycerol in the cytosol_0. isopentadecanoyl-phosphatidate cytidylyltransferase (EC 2.7.7.41), encoded by HMPREF0010_00350.
- L-Serine + CDP-1,2-diisopentadecanoylglycerol => CMP + H+ + Diisopentadecanoylphosphatidylserine in the cytosol_0. isopentadecanoyl-CDPdiacylglycerol-serine O-phosphatidyltransferase (EC 2.7.8.8), encoded by HMPREF0010_02688.
- 2 H+ + Diisopentadecanoylphosphatidylserine <=> CO2 + Diisopentadecanoylphosphatidylethanolamine in the cytosol_0. isopentadecanoyl-phosphatidylserine decarboxylase (EC 4.1.1.65), encoded by HMPREF0010_03455.
- Glycerol-3-phosphate + CDP-1,2-diisopentadecanoylglycerol <=> CMP + Diisopentadecanoylphosphatidylglycerophosphate in the cytosol_0. isopentadecanoyl-CDPdiacylglycerol:sn-glycerol-3-phosphate 3-phosphatidyltransferase (EC 2.7.8.5), encoded by HMPREF0010_01923.
- H2O + Diisopentadecanoylphosphatidylglycerophosphate => Phosphate + H+ + Diisopentadecanoylphosphatidylglycerol in the cytosol_0. isopentadecanoyl-Phosphatidylglycerophosphate phosphohydrolase (EC 3.1.3.27), encoded by HMPREF0010_03441.
- Glycerol-3-phosphate + fa3coa => CoA + 1-isopentadecanoyl-sn-glycerol 3-phosphate in the cytosol_0. isopentadecanoyl-glycerol-3-phosphate O-acyltransferase (EC 2.3.1.15), encoded by HMPREF0010_02616.
- Malonyl-CoA + ACP <=> CoA + Malonyl-acyl-carrierprotein- in the cytosol_0. malonyl-ACP:[acyl-carrier-protein] transferase (EC 2.3.1.39, 2.3.1.85, 2.3.1.86), encoded by HMPREF0010_00949 or HMPREF0010_01319.
- H+ + hexadecanoyl-acp + Malonyl-acyl-carrierprotein- => CO2 + ACP + 3-Oxooctodecanoyl-ACP in the cytosol_0. 3-Oxooctodecanoyl-ACP:malonyl-[acyl-carrier-protein] C-acyltransferase (decarboxylating) (EC 2.3.1.0), encoded by HMPREF0010_03645 and Unknown9.
- CoA + 14-methyl-hexa-decanoyl-ACP <=> fa12coa + ACP in the cytosol_0. 14-methyl-hexa-decanoyl-ACP:[acyl-carrier-protein] transferase (EC 2.3.1.0), encoded by HMPREF0010_00949 or HMPREF0010_01319.
- fa12coa + 1-anteisoheptadecanoyl-sn-glycerol 3-phosphate => CoA + 1,2-dianteisoheptadecanoyl-sn-glycerol 3-phosphate in the cytosol_0. anteisoheptadecanoyl-1-acylglycerol-3-phosphate O-acyltransferase (EC 2.3.1.51), encoded by HMPREF0010_03707.
- CTP + 1,2-dianteisoheptadecanoyl-sn-glycerol 3-phosphate <=> PPi + CDP-1,2-dianteisoheptadecanoylglycerol in the cytosol_0. anteisoheptadecanoyl-phosphatidate cytidylyltransferase (EC 2.7.7.41), encoded by HMPREF0010_00350.
- L-Serine + CDP-1,2-dianteisoheptadecanoylglycerol => CMP + H+ + Dianteisoheptadecanoylphosphatidylserine in the cytosol_0. anteisoheptadecanoyl-CDPdiacylglycerol-serine O-phosphatidyltransferase (EC 2.7.8.8), encoded by HMPREF0010_02688.
- 2 H+ + Dianteisoheptadecanoylphosphatidylserine <=> CO2 + Dianteisoheptadecanoylphosphatidylethanolamine in the cytosol_0. anteisoheptadecanoyl-phosphatidylserine decarboxylase (EC 4.1.1.65), encoded by HMPREF0010_03455.
- Glycerol-3-phosphate + CDP-1,2-dianteisoheptadecanoylglycerol <=> CMP + Dianteisoheptadecanoylphosphatidylglycerophosphate in the cytosol_0. anteisoheptadecanoyl-CDPdiacylglycerol:sn-glycerol-3-phosphate 3-phosphatidyltransferase (EC 2.7.8.5), encoded by HMPREF0010_01923.
- H2O + Dianteisoheptadecanoylphosphatidylglycerophosphate => Phosphate + H+ + Dianteisoheptadecanoylphosphatidylglycerol in the cytosol_0. anteisoheptadecanoyl-Phosphatidylglycerophosphate phosphohydrolase (EC 3.1.3.27), encoded by HMPREF0010_03441.
- ATP + 1,2-Dianteisoheptadecanoyl-sn-glycerol <=> ADP + 1,2-dianteisoheptadecanoyl-sn-glycerol 3-phosphate in the cytosol_0. anteisoheptadecanoyl-Diacylglycerol kinase (EC 2.7.1.107), encoded by HMPREF0010_03762.
- Glycerol-3-phosphate + fa12coa => CoA + 1-anteisoheptadecanoyl-sn-glycerol 3-phosphate in the cytosol_0. anteisoheptadecanoyl-glycerol-3-phosphate O-acyltransferase (EC 2.3.1.15), encoded by HMPREF0010_02616.
- CoA + Octodecanoyl-ACP <=> strcoa + ACP in the cytosol_0. stearyl-ACP:[acyl-carrier-protein] transferase (EC 2.3.1.3), encoded by HMPREF0010_00949 or HMPREF0010_01319.
- Glycerol-3-phosphate + strcoa => CoA + 1-octadecanoyl-sn-glycerol 3-phosphate in the cytosol_0. stearoyl-glycerol-3-phosphate O-acyltransferase (EC 2.3.1.15), encoded by HMPREF0010_02616.
- H2O + 1-octadecanoyl-sn-glycerol 3-phosphate <=> H+ + Glycerol-3-phosphate + ocdca in the cytosol_0. Lysophospholipase L1 (2-acylglycerophosphotidate, n-C18:0) (periplasm) (EC 3.1.1.5), encoded by HMPREF0010_00301 or HMPREF0010_00020 or HMPREF0010_00241 or HMPREF0010_02333.
- H2O + 1-hexadec-9-enoyl-sn-glycerol 3-phosphate <=> H+ + Glycerol-3-phosphate + hexadecenoate in the cytosol_0. Lysophospholipase L1 (2-acylglycerophosphotidate, n-C16:1) (periplasm) (EC 3.1.1.5), encoded by HMPREF0010_00301 or HMPREF0010_00020 or HMPREF0010_00241 or HMPREF0010_02333.
- H2O + 2-octadec-11-enoyl-sn-glycerol 3-phosphate <=> H+ + Glycerol-3-phosphate + octadecenoate in the cytosol_0. Lysophospholipase L2 (2-acylglycerophosphotidate, n-C18:1) (EC 3.1.1.5), encoded by HMPREF0010_00301 or HMPREF0010_00020 or HMPREF0010_00241 or HMPREF0010_02333.
- Glycerol-3-phosphate + CDP-1,2-diisoheptadecanoylglycerol <=> CMP + Diisoheptadecanoylphosphatidylglycerophosphate in the cytosol_0. isoheptadecanoyl-CDPdiacylglycerol:sn-glycerol-3-phosphate 3-phosphatidyltransferase (EC 2.7.8.5), encoded by HMPREF0010_01923.
- H2O + Diisoheptadecanoylphosphatidylglycerophosphate => Phosphate + H+ + Diisoheptadecanoylphosphatidylglycerol in the cytosol_0. isoheptadecanoyl-Phosphatidylglycerophosphate phosphohydrolase (EC 3.1.3.27), encoded by HMPREF0010_03441.
- H2O + 2-octadecanoyl-sn-glycerol 3-phosphate <=> H+ + Glycerol-3-phosphate + ocdca in the cytosol_0. Lysophospholipase L2 (2-acylglycerophosphotidate, n-C18:0) (EC 3.1.1.5), encoded by HMPREF0010_00301 or HMPREF0010_00020 or HMPREF0010_00241 or HMPREF0010_02333.
- Glycerol-3-phosphate + Myristoyl-CoA => CoA + 1-tetradecanoyl-sn-glycerol 3-phosphate in the cytosol_0. myristoyl-glycerol-3-phosphate O-acyltransferase (EC 2.3.1.15), encoded by HMPREF0010_02616.
- Myristoyl-CoA + 1-tetradecanoyl-sn-glycerol 3-phosphate => CoA + 1,2-ditetradecanoyl-sn-glycerol 3-phosphate in the cytosol_0. myristoyl-1-acylglycerol-3-phosphate O-acyltransferase (EC 2.3.1.51), encoded by HMPREF0010_03707.
- ATP + 1,2-Diacyl-sn-glycerol ditetradecanoyl <=> ADP + 1,2-ditetradecanoyl-sn-glycerol 3-phosphate in the cytosol_0. diacylglycerol kinase (n-C14:0) (EC 2.7.1.107), encoded by HMPREF0010_03762.
- CTP + 1,2-ditetradecanoyl-sn-glycerol 3-phosphate <=> PPi + CDP-1,2-ditetradecanoylglycerol in the cytosol_0. CDP-diacylglycerol synthetase (n-C14:0) (EC 2.7.7.41), encoded by HMPREF0010_00350.
- L-Serine + CDP-1,2-ditetradecanoylglycerol => CMP + H+ + phosphatidylserine ditetradecanoyl in the cytosol_0. Phosphatidylserine syntase (n-C14:0) (EC 2.7.8.8), encoded by HMPREF0010_02688.
- 2 H+ + phosphatidylserine ditetradecanoyl <=> CO2 + phosphatidylethanolamine ditetradecanoyl in the cytosol_0. Phosphatidylserine decarboxylase (n-C14:0) (EC 4.1.1.65), encoded by HMPREF0010_03455.
- Glycerol-3-phosphate + CDP-1,2-ditetradecanoylglycerol <=> CMP + Phosphatidylglycerophosphate ditetradecanoyl in the cytosol_0. Phosphatidylglycerol synthase (n-C14:0) (EC 2.7.8.5), encoded by HMPREF0010_01923.
- H2O + Phosphatidylglycerophosphate ditetradecanoyl => Phosphate + H+ + Phosphatidylglycerol ditetradecanoyl in the cytosol_0. phosphatidylglycerol phosphate phosphatase (n-C14:0) (EC 3.1.3.27), encoded by HMPREF0010_03441.
- 2 Phosphatidylglycerol ditetradecanoyl <=> Glycerol + Myristoylcardiolipin (B. subtilis) in the cytosol_0. myristoyl-cardiolipin synthase, encoded by HMPREF0010_00607 or HMPREF0010_03706.
- 2 Diisohexadecanoylphosphatidylglycerol <=> Glycerol + Isohexadecanoylcardiolipin (B. subtilis) in the cytosol_0. isohexadecanoyl-cardiolipin synthase, encoded by HMPREF0010_00607 or HMPREF0010_03706.
- ATP + Glycerol <=> ADP + Glycerol-3-phosphate in the cytosol_0. ATP:glycerol 3-phosphotransferase (EC 2.7.1.30), encoded by HMPREF0010_02062.
- Glycerol-3-phosphate + Palmitoyl-ACP => ACP + 1-hexadecanoyl-sn-glycerol 3-phosphate in the cytosol_0. glycerol-3-phosphate acyltransferase (C16:0) (EC 2.3.1.15), encoded by HMPREF0010_02616.
- Isovaleryl-CoA + ACP <=> CoA + isovaleryl-ACP in the cytosol_0. 3-methylbutanoyl-CoA:[acyl-carrier-protein] transferase (EC 2.3.1.0), encoded by HMPREF0010_00949 or HMPREF0010_01319.
- H+ + Malonyl-acyl-carrierprotein- + isovaleryl-ACP => CO2 + ACP + 5-methyl-3-oxo-hexanoyl-ACP in the cytosol_0. 3-methylbutanoyl-ACP:malonyl-[acyl-carrier-protein] C-acyltransferase (decarboxylating) (EC 2.3.1.0), encoded by HMPREF0010_03645 and Unknown123.
- CoA + 14-methyl-pentadecanoyl-ACP <=> fa6coa + ACP in the cytosol_0. 14-methyl-pentadecanoyl-ACP:[acyl-carrier-protein] transferase (EC 2.3.1.0), encoded by HMPREF0010_00949 or HMPREF0010_01319.
- fa6coa + 1-isohexadecanoyl-sn-glycerol 3-phosphate => CoA + 1,2-diisohexadecanoyl-sn-glycerol 3-phosphate in the cytosol_0. isohexadecanoyl-1-acylglycerol-3-phosphate O-acyltransferase (EC 2.3.1.51), encoded by HMPREF0010_03707.
- CTP + 1,2-diisohexadecanoyl-sn-glycerol 3-phosphate <=> PPi + CDP-1,2-diisohexadecanoylglycerol in the cytosol_0. isohexadecanoyl-phosphatidate cytidylyltransferase (EC 2.7.7.41), encoded by HMPREF0010_00350.
- Glycerol-3-phosphate + CDP-1,2-diisohexadecanoylglycerol <=> CMP + Diisohexadecanoylphosphatidylglycerophosphate in the cytosol_0. isohexadecanoyl-CDPdiacylglycerol:sn-glycerol-3-phosphate 3-phosphatidyltransferase (EC 2.7.8.5), encoded by HMPREF0010_01923.
- H2O + Diisohexadecanoylphosphatidylglycerophosphate => Phosphate + H+ + Diisohexadecanoylphosphatidylglycerol in the cytosol_0. isohexadecanoyl-Phosphatidylglycerophosphate phosphohydrolase (EC 3.1.3.27), encoded by HMPREF0010_03441.
- L-Serine + CDP-1,2-diisohexadecanoylglycerol => CMP + H+ + Diisohexadecanoylphosphatidylserine in the cytosol_0. isohexadecanoyl-CDPdiacylglycerol-serine O-phosphatidyltransferase (EC 2.7.8.8), encoded by HMPREF0010_02688.
- 2 H+ + Diisohexadecanoylphosphatidylserine <=> CO2 + Diisohexadecanoylphosphatidylethanolamine in the cytosol_0. isohexadecanoyl-phosphatidylserine decarboxylase (EC 4.1.1.65), encoded by HMPREF0010_03455.
- ATP + 1,2-Diisohexadecanoyl-sn-glycerol <=> ADP + 1,2-diisohexadecanoyl-sn-glycerol 3-phosphate in the cytosol_0. isohexadecanoyl-Diacylglycerol kinase (EC 2.7.1.107), encoded by HMPREF0010_03762.
- Glycerol-3-phosphate + fa6coa => CoA + 1-isohexadecanoyl-sn-glycerol 3-phosphate in the cytosol_0. isohexadecanoyl-glycerol-3-phosphate O-acyltransferase (EC 2.3.1.15), encoded by HMPREF0010_02616.
- CoA + 12-methyl-tridecanoyl-ACP <=> fa1coa + ACP in the cytosol_0. 12-methyl-tridecanoyl-ACP:[acyl-carrier-protein] transferase (EC 2.3.1.0), encoded by HMPREF0010_00949 or HMPREF0010_01319.
- Glycerol-3-phosphate + fa1coa => CoA + 1-isotetradecanoyl-sn-glycerol 3-phosphate in the cytosol_0. isotetradecanoyl-glycerol-3-phosphate O-acyltransferase (EC 2.3.1.15), encoded by HMPREF0010_02616.
- fa1coa + 1-isotetradecanoyl-sn-glycerol 3-phosphate => CoA + 1,2-diisotetradecanoyl-sn-glycerol 3-phosphate in the cytosol_0. isotetradecanoyl-1-acylglycerol-3-phosphate O-acyltransferase (EC 2.3.1.51), encoded by HMPREF0010_03707.
- ATP + 1,2-Diisotetradecanoyl-sn-glycerol <=> ADP + 1,2-diisotetradecanoyl-sn-glycerol 3-phosphate in the cytosol_0. isotetradecanoyl-Diacylglycerol kinase (EC 2.7.1.107), encoded by HMPREF0010_03762.
- CTP + 1,2-diisotetradecanoyl-sn-glycerol 3-phosphate <=> PPi + CDP-1,2-diisotetradecanoylglycerol in the cytosol_0. isotetradecanoyl-phosphatidate cytidylyltransferase (EC 2.7.7.41), encoded by HMPREF0010_00350.
- Glycerol-3-phosphate + CDP-1,2-diisotetradecanoylglycerol <=> CMP + Diisotetradecanoylphosphatidylglycerophosphate in the cytosol_0. isotetradecanoyl-CDPdiacylglycerol:sn-glycerol-3-phosphate 3-phosphatidyltransferase (EC 2.7.8.5), encoded by HMPREF0010_01923.
- H2O + Diisotetradecanoylphosphatidylglycerophosphate => Phosphate + H+ + Diisotetradecanoylphosphatidylglycerol in the cytosol_0. isotetradecanoyl-Phosphatidylglycerophosphate phosphohydrolase (EC 3.1.3.27), encoded by HMPREF0010_03441.
- 2 Diisotetradecanoylphosphatidylglycerol <=> Glycerol + Isotetradecanoylcardiolipin (B. subtilis) in the cytosol_0. isotetradecanoyl-cardiolipin synthase, encoded by HMPREF0010_00607 or HMPREF0010_03706.
- 2 Phosphatidylglycerol dioctadecanoyl <=> Glycerol + Stearoylcardiolipin (B. subtilis) in the cytosol_0. stearoyl-cardiolipin synthase, encoded by HMPREF0010_00607 or HMPREF0010_03706.
- L-Serine + CDP-1,2-diisotetradecanoylglycerol => CMP + H+ + Diisotetradecanoylphosphatidylserine in the cytosol_0. isotetradecanoyl-CDPdiacylglycerol-serine O-phosphatidyltransferase (EC 2.7.8.8), encoded by HMPREF0010_02688.
- 2 H+ + Diisotetradecanoylphosphatidylserine <=> CO2 + Diisotetradecanoylphosphatidylethanolamine in the cytosol_0. isotetradecanoyl-phosphatidylserine decarboxylase (EC 4.1.1.65), encoded by HMPREF0010_03455.
- Acetyl-CoA + ACP <=> CoA + Acetyl-ACP in the cytosol_0. acetyl-CoA:[acyl-carrier-protein] S-acetyltransferase (EC 2.3.1.179, 2.3.1.180, 2.3.1.38), encoded by HMPREF0010_03645 and Unknown72.
- H+ + Malonyl-acyl-carrierprotein- + Acetyl-ACP => CO2 + Acetoacetyl-ACP + ACP in the cytosol_0. Acyl-[acyl-carrier-protein]:malonyl-[acyl-carrier-protein] (EC 2.3.1.179, 2.3.1.180, 2.3.1.41), encoded by (HMPREF0010_03645 and Unknown77) or HMPREF0010_01357 or HMPREF0010_03253.
- NADP + (R)-3-Hydroxybutanoyl-[acyl-carrier protein] <=> NADPH + H+ + Acetoacetyl-ACP in the cytosol_0. (3R)-3-Hydroxybutanoyl-[acyl-carrier protein]:NADP+ oxidoreductase (EC 1.1.1.100, 2.3.1.85, 2.3.1.86), encoded by HMPREF0010_01489 or HMPREF0010_00472 or HMPREF0010_01320 or HMPREF0010_00288 or HMPREF0010_01502.
- NADPH + H+ + Acetoacetyl-ACP <=> NADP + (R)-3-Hydroxyacyl-[acyl-carrier protein] in the cytosol_0. 3-oxoacyl-[acyl-carrier-protein] reductase (n-C4:0) (EC 1.1.1.100), encoded by HMPREF0010_01320.
- (R)-3-Hydroxyacyl-[acyl-carrier protein] => H2O + But-2-enoyl-[acyl-carrier protein] in the cytosol_0. 3-hydroxyacyl-[acyl-carrier-protein] dehydratase (n-C4:0) (EC 4.2.1.58), encoded by HMPREF0010_00356.
- NADH + H+ + But-2-enoyl-[acyl-carrier protein] => NAD + Butyryl-ACP in the cytosol_0. Butyryl-[acyl-carrier protein]:malonyl-CoA (EC 1.3.1.9, 2.3.1.86), encoded by HMPREF0010_01715.
- H+ + Butyryl-ACP + Malonyl-acyl-carrierprotein- => CO2 + 3-Oxohexanoyl-[acp] + ACP in the cytosol_0. butyryl-[acyl-carrier protein]:malonyl-[acyl-carrier-protein] (EC 2.3.1.179, 2.3.1.180, 2.3.1.41), encoded by (HMPREF0010_03645 and Unknown10) or HMPREF0010_01357 or HMPREF0010_03253.
- NADP + D-3-Hydroxyhexanoyl-[acp] <=> NADPH + H+ + 3-Oxohexanoyl-[acp] in the cytosol_0. (3R)-3-Hydroxyhexanoyl-[acyl-carrier-protein]:NADP+ oxidoreductase (EC 1.1.1.100, 2.3.1.85, 2.3.1.86), encoded by HMPREF0010_01489 or HMPREF0010_00472 or HMPREF0010_01320 or HMPREF0010_00288 or HMPREF0010_01502.
- CoA + 12-methyl-tetra-decanoyl-ACP <=> fa4coa + ACP in the cytosol_0. 12-methyl-tetra-decanoyl-ACP:[acyl-carrier-protein] transferase (EC 2.3.1.0), encoded by HMPREF0010_00949 or HMPREF0010_01319.
- Glycerol-3-phosphate + fa4coa => CoA + 1-anteisopentadecanoyl-sn-glycerol 3-phosphate in the cytosol_0. anteisopentadecanoyl-glycerol-3-phosphate O-acyltransferase (EC 2.3.1.15), encoded by HMPREF0010_02616.
- fa4coa + 1-anteisopentadecanoyl-sn-glycerol 3-phosphate => CoA + 1,2-dianteisopentadecanoyl-sn-glycerol 3-phosphate in the cytosol_0. anteisopentadecanoyl-1-acylglycerol-3-phosphate O-acyltransferase (EC 2.3.1.51), encoded by HMPREF0010_03707.
- ATP + 1,2-Dianteisopentadecanoyl-sn-glycerol <=> ADP + 1,2-dianteisopentadecanoyl-sn-glycerol 3-phosphate in the cytosol_0. anteisopentadecanoyl-Diacylglycerol kinase (EC 2.7.1.107), encoded by HMPREF0010_03762.
- CTP + 1,2-dianteisopentadecanoyl-sn-glycerol 3-phosphate <=> PPi + CDP-1,2-dianteisopentadecanoylglycerol in the cytosol_0. anteisopentadecanoyl-phosphatidate cytidylyltransferase (EC 2.7.7.41), encoded by HMPREF0010_00350.
- L-Serine + CDP-1,2-dianteisopentadecanoylglycerol => CMP + H+ + Dianteisopentadecanoylphosphatidylserine in the cytosol_0. anteisopentadecanoyl-CDPdiacylglycerol-serine O-phosphatidyltransferase (EC 2.7.8.8), encoded by HMPREF0010_02688.
- 2 H+ + Dianteisopentadecanoylphosphatidylserine <=> CO2 + Dianteisopentadecanoylphosphatidylethanolamine in the cytosol_0. anteisopentadecanoyl-phosphatidylserine decarboxylase (EC 4.1.1.65), encoded by HMPREF0010_03455.
- Glycerol-3-phosphate + CDP-1,2-dianteisopentadecanoylglycerol <=> CMP + Dianteisopentadecanoylphosphatidylglycerophosphate in the cytosol_0. anteisopentadecanoyl-CDPdiacylglycerol:sn-glycerol-3-phosphate 3-phosphatidyltransferase (EC 2.7.8.5), encoded by HMPREF0010_01923.
- H2O + Dianteisopentadecanoylphosphatidylglycerophosphate => Phosphate + H+ + Dianteisopentadecanoylphosphatidylglycerol in the cytosol_0. anteisopentadecanoyl-Phosphatidylglycerophosphate phosphohydrolase (EC 3.1.3.27), encoded by HMPREF0010_03441.
- 2-Methylbutyryl-CoA + ACP <=> CoA + 2-methylbutyryl-ACP in the cytosol_0. 2-methylbutanoyl-CoA:[acyl-carrier-protein] transferase (EC 2.3.1.0), encoded by HMPREF0010_00949 or HMPREF0010_01319.
- H+ + Malonyl-acyl-carrierprotein- + 2-methylbutyryl-ACP => CO2 + ACP + 4-methyl-3-oxo-hexanoyl-ACP in the cytosol_0. 4-methyl-3-oxo-hexanoyl-ACP:malonyl-[acyl-carrier-protein] C-acyltransferase (decarboxylating) (EC 2.3.1.0), encoded by HMPREF0010_03645 and Unknown24.
- CoA + Myristoyl-ACP <=> Myristoyl-CoA + ACP in the cytosol_0. tetradecanoyl-ACP:[acyl-carrier-protein] transferase, encoded by HMPREF0010_00949 or HMPREF0010_01319.
- Acetyl-CoA + Myristoyl-CoA <=> CoA + 3-Oxopalmitoyl-CoA in the cytosol_0. myristoyl-CoA:acetylCoA C-myristoyltransferase (EC 2.3.1.155, 2.3.1.16), encoded by HMPREF0010_01930 or HMPREF0010_02770 or HMPREF0010_02780 or HMPREF0010_00646 or HMPREF0010_00287.
- NAD + (S)-3-Hydroxyhexadecanoyl-CoA <=> NADH + H+ + 3-Oxopalmitoyl-CoA in the cytosol_0. (S)-3-Hydroxyhexadecanoyl-CoA:NAD+ oxidoreductase (EC 1.1.1.211, 1.1.1.35), encoded by (HMPREF0010_01929 or HMPREF0010_01025 or HMPREF0010_02769 or HMPREF0010_01161) and HMPREF0010_02769.
- H2O + Myristoyl-CoA => CoA + H+ + Myristic acid in the cytosol_0. fatty-acid-CoA thioesterase (tetradecanoate) (EC 3.1.2.2), encoded by HMPREF0010_02617.
- H2O + 2-tetradecanoyl-sn-glycerol 3-phosphate <=> H+ + Glycerol-3-phosphate + Myristic acid in the cytosol_0. Lysophospholipase L2 (2-acylglycerophosphotidate, n-C14:0) (EC 3.1.1.5), encoded by HMPREF0010_00301 or HMPREF0010_00020 or HMPREF0010_00241 or HMPREF0010_02333.
- Glycerol-3-phosphate + Octadecanoyl-ACP => ACP + 1-octadecanoyl-sn-glycerol 3-phosphate in the cytosol_0. glycerol-3-phosphate acyltransferase (C18:0) (EC 2.3.1.15), encoded by HMPREF0010_02616.
- CoA + 15-methyl-hexa-decanoyl-ACP <=> fa11coa + ACP in the cytosol_0. 15-methyl-hexa-decanoyl-ACP:[acyl-carrier-protein] transferase (EC 2.3.1.0), encoded by HMPREF0010_00949 or HMPREF0010_01319.
- fa11coa + 1-isoheptadecanoyl-sn-glycerol 3-phosphate => CoA + 1,2-diisoheptadecanoyl-sn-glycerol 3-phosphate in the cytosol_0. isoheptadecanoyl-1-acylglycerol-3-phosphate O-acyltransferase (EC 2.3.1.51), encoded by HMPREF0010_03707.
- ATP + 1,2-Diisoheptadecanoyl-sn-glycerol <=> ADP + 1,2-diisoheptadecanoyl-sn-glycerol 3-phosphate in the cytosol_0. isoheptadecanoyl-Diacylglycerol kinase (EC 2.7.1.107), encoded by HMPREF0010_03762.
- CTP + 1,2-diisoheptadecanoyl-sn-glycerol 3-phosphate <=> PPi + CDP-1,2-diisoheptadecanoylglycerol in the cytosol_0. isoheptadecanoyl-phosphatidate cytidylyltransferase (EC 2.7.7.41), encoded by HMPREF0010_00350.
- L-Serine + CDP-1,2-diisoheptadecanoylglycerol => CMP + H+ + Diisoheptadecanoylphosphatidylserine in the cytosol_0. isoheptadecanoyl-CDPdiacylglycerol-serine O-phosphatidyltransferase (EC 2.7.8.8), encoded by HMPREF0010_02688.
- 2 H+ + Diisoheptadecanoylphosphatidylserine <=> CO2 + Diisoheptadecanoylphosphatidylethanolamine in the cytosol_0. isoheptadecanoyl-phosphatidylserine decarboxylase (EC 4.1.1.65), encoded by HMPREF0010_03455.
- Glycerol-3-phosphate + fa11coa => CoA + 1-isoheptadecanoyl-sn-glycerol 3-phosphate in the cytosol_0. isoheptadecanoyl-glycerol-3-phosphate O-acyltransferase (EC 2.3.1.15), encoded by HMPREF0010_02616.
- Octadecanoyl-ACP + 1-octadecanoyl-sn-glycerol 3-phosphate => ACP + 1,2-dioctadecanoyl-sn-glycerol 3-phosphate in the cytosol_0. 1-octadecanoyl-sn-glycerol 3-phosphate O-acyltransferase (n-C18:0) (EC 2.3.1.51), encoded by HMPREF0010_03707.
- CTP + 1,2-dioctadecanoyl-sn-glycerol 3-phosphate <=> PPi + CDP-1,2-dioctadecanoylglycerol in the cytosol_0. CDP-diacylglycerol synthetase (n-C18:0) (EC 2.7.7.41), encoded by HMPREF0010_00350.
- L-Serine + CDP-1,2-dioctadecanoylglycerol => CMP + H+ + phosphatidylserine dioctadecanoyl in the cytosol_0. Phosphatidylserine syntase (n-C18:0) (EC 2.7.8.8), encoded by HMPREF0010_02688.
- 2 H+ + phosphatidylserine dioctadecanoyl <=> CO2 + phosphatidylethanolamine dioctadecanoyl in the cytosol_0. Phosphatidylserine decarboxylase (n-C18:0) (EC 4.1.1.65), encoded by HMPREF0010_03455.
- H2O + phosphatidylethanolamine dioctadecanoyl => 3 H+ + ocdca + L-2-Lysophosphatidylethanolamine in the cytosol_0. Phospholipase A2 (phosphatidylethanolamine, n-C18:0) (periplasm) (EC 3.1.1.4), encoded by HMPREF0010_00411.
- H2O + 1-Acyl-sn-glycero-3-phosphoglycerol octadecanoyl <=> H+ + ocdca + Glycerophosphoglycerol in the cytosol_0. Lysophospholipase L1 (2-acylglycerophosphoglycerol, n-C18:0) (periplasm) (EC 3.1.1.5), encoded by HMPREF0010_00301 or HMPREF0010_00020 or HMPREF0010_00241 or HMPREF0010_02333.
- H2O + 2-Acyl-sn-glycero-3-phosphoglycerol octadecanoyl <=> H+ + ocdca + Glycerophosphoglycerol in the cytosol_0. Lysophospholipase L2 (2-acylglycerophosphoglycerol, n-C18:0) (EC 3.1.1.5), encoded by HMPREF0010_00301 or HMPREF0010_00020 or HMPREF0010_00241 or HMPREF0010_02333.
- ATP + CoA + H+ + ocdca => PPi + AMP + strcoa in the cytosol_0. fatty-acid--CoA ligase (octadecanoate) (EC 6.2.1.3), encoded by HMPREF0010_02019 or HMPREF0010_01005 or HMPREF0010_0275960.
- strcoa + 1-octadecanoyl-sn-glycerol 3-phosphate => CoA + 1,2-dioctadecanoyl-sn-glycerol 3-phosphate in the cytosol_0. stearoyl-1-acylglycerol-3-phosphate O-acyltransferase (EC 2.3.1.51), encoded by HMPREF0010_03707.
- ATP + 1,2-Diacyl-sn-glycerol dioctadecanoyl <=> ADP + 1,2-dioctadecanoyl-sn-glycerol 3-phosphate in the cytosol_0. diacylglycerol kinase (n-C18:0) (EC 2.7.1.107), encoded by HMPREF0010_03762.
- H2O + strcoa => CoA + H+ + ocdca in the cytosol_0. fatty-acid-CoA thioesterase (octadecanoate) (EC 3.1.2.2), encoded by HMPREF0010_02617.
- H2O + 2-Acyl-sn-glycero-3-phosphoethanolamine (n-C18:0) <=> H+ + Glycerophosphoethanolamine + ocdca in the cytosol_0. Lysophospholipase L2 (2-acylglycerophosphoethanolamine, n-C18:0) (EC 3.1.1.5), encoded by HMPREF0010_00301 or HMPREF0010_00020 or HMPREF0010_00241 or HMPREF0010_02333.
- H2O + 1-Acyl-sn-glycero-3-phosphoethanolamine hexadec-9-enoyl <=> H+ + Glycerophosphoethanolamine + hexadecenoate in the cytosol_0. Lysophospholipase L1 (2-acylglycerophosphoethanolamine, n-C16:1) (periplasm) (EC 3.1.1.5), encoded by HMPREF0010_00301 or HMPREF0010_00020 or HMPREF0010_00241 or HMPREF0010_02333.
- H2O + 2-Acyl-sn-glycero-3-phosphoethanolamine octadec-11-enoyl <=> H+ + Glycerophosphoethanolamine + octadecenoate in the cytosol_0. Lysophospholipase L2 (2-acylglycerophosphoethanolamine, n-C18:1) (EC 3.1.1.5), encoded by HMPREF0010_00301 or HMPREF0010_00020 or HMPREF0010_00241 or HMPREF0010_02333.
- H2O + Glycerophosphoethanolamine => Glycerol-3-phosphate + Aminoethanol in the cytosol_0. sn-Glycero-3-phosphoethanolamine glycerophosphohydrolase (EC 3.1.4.2, 3.1.4.46), encoded by HMPREF0010_02032 or HMPREF0010_02745 or HMPREF0010_02070.
- FAD + Glycerol-3-phosphate <=> Glycerone-phosphate + FADH2 in the cytosol_0. sn-Glycerol-3-phosphate:(acceptor) 2-oxidoreductase (EC 1.1.5.3, 1.1.99.5), encoded by HMPREF0010_02063.
- D-fructose-1,6-bisphosphate <=> Glycerone-phosphate + Glyceraldehyde3-phosphate in the cytosol_0. D-Fructose-1,6-bisphosphate D-glyceraldehyde-3-phosphate-lyase (EC 4.1.2.13), encoded by HMPREF0010_00813.
- NADP + Glycerol-3-phosphate <=> NADPH + H+ + Glycerone-phosphate in the cytosol_0. sn-Glycerol-3-phosphate:NADP+ 2-oxidoreductase (EC 1.1.1.94), encoded by HMPREF0010_00071.
- Sedoheptulose 1,7-bisphosphate <=> Glycerone-phosphate + D-Erythrose4-phosphate in the cytosol_0. Sedoheptulose 1,7-bisphosphate D-glyceraldehyde-3-phosphate-lyase (EC 4.1.2.-, 4.1.2.13), encoded by HMPREF0010_00813.